Curated chemical-gene interactions, Comparative Toxicogenomics Database
Organism: Homo sapiens

The compound results in decreased activity of protein:
- KCNH2 (PMID 28551711)

Compound: xaliproden (MeSH C462299)
